Pathway: thiamine diphosphate biosynthesis
Organism: Bifidobacterium longum (strain DJO10A)

Class: Cofactor biosynthesis

Sub-pathway: 4-methyl-5-(2-phosphoethyl)-thiazole from 5-(2-hydroxyethyl)-4-methylthiazole
Step 1 of 1: Hydroxyethylthiazole kinase, gene thiM (BLD_0133), UniProt B3DQ80, EC 2.7.1.50
  5-(2-hydroxyethyl)-4-methylthiazole + ATP = 4-methyl-5-(2-phosphooxyethyl)-thiazole + ADP + H(+) [RHEA:24212]
  Cofactors: Mg(2+)
  Evidence for the pathway: by sequence model
